Reaction: 3-Hydroxyvalproic acid <=> 3-Oxovalproic acid
KEGG reaction R08335

[Equation]
3-Hydroxyvalproic acid <=> 3-Oxovalproic acid

[Compounds]
* 3-Hydroxyvalproic acid (C16651, C8H16O3)
* 3-Oxovalproic acid (C16652, C8H14O3)

[Substrate-product pairs]
* 3-Hydroxyvalproic acid / 3-Oxovalproic acid (RC00089)

[Pathways]
* Drug metabolism - cytochrome P450 (map00982)

[Comment]
* unclear reaction
* incomplete reaction
